shisonin biosynthesis

Organisms with evidence: Perilla frutescens, Glandularia x hybrida, Rosa hybrid cultivar, Salvia splendens
Source: MetaCyc

Reactions in order:
1. (E)-4-coumaroyl-CoA + cyanidin-3-O-β-D-glucoside => cyanidin 3-O-β-D-p-coumaroylglucoside + coenzyme A (EC 2.3.1.215; RXN-8204)
   enzyme: 4-coumaroyl-CoA:cyanidin-3-O-β-D-glucoside-6''-O-acyltransferase [Perilla frutescens], encoded by AT208 (Q9MBC1); inhibited by Zn2+, Al3+, p-chloromercuribenzoate, N-ethylmaleimide, diethylpyrocarbonate
2. UDP-α-D-glucose + cyanidin 3-O-β-D-p-coumaroylglucoside => shisonin + UDP (EC 2.4.1.-; RXN-8205)
   enzyme: UDP-D-glucose:cyanidin 3-(p-coumaroyl)-glucoside 5-O-glucosyltransferase, gene not recorded; inhibited by p-chloromercuribenzoate
   enzyme: UDP-D-glucose:cyanidin 3-(p-coumaroyl)-glucoside 5-O-glucosyltransferase [Glandularia x hybrida], encoded by HGT8
   enzyme: UDP-D-glucose:cyanidin 3-(p-coumaroyl)-glucoside 5-O-glucosyltransferase [Perilla frutescens], encoded by PF3R4
3. UDP-α-D-glucose + cyanidin-3-O-β-D-glucoside => cyanidin 3,5-di-O-β-D-glucoside + UDP (EC 2.4.1.298; RXN-8169)
   enzyme: UDP-D-glucose:cyanidin-3-O-β-D-glucoside 5-O-glucosyltransferase, gene not recorded; inhibited by p-chloromercuribenzoate
   enzyme: cyanidin 5-O-glucosyltransferase [Rosa hybrid cultivar], encoded by 5GT (A9ZM30)
   enzyme: UDP-D-glucose:cyanidin-3-O-beta-D-glucoside 5-O-glucosyltransferase [Glandularia x hybrida], encoded by HGT8
   enzyme: UDP-D-glucose:cyanidin-3-O-beta-D-glucoside 5-O-glucosyltransferase [Perilla frutescens], encoded by PF3R4
4. (E)-4-coumaroyl-CoA + cyanidin 3,5-di-O-β-D-glucoside => shisonin + coenzyme A (EC 2.3.1.-; RXN-8170)
   enzyme: 4-coumaroyl-CoA:cyanidin-3,5-diglucoside-6''-O-acyltransferase [Perilla frutescens], encoded by AT208 (Q9MBC1); inhibited by Al3+, N-ethylmaleimide, diethylpyrocarbonate, p-chloromercuribenzoate, Zn2+
5. shisonin + malonyl-CoA => malonylshisonin + coenzyme A (EC 2.3.1.172; RXN-8171)
   enzyme: malonyl-CoA:shisonin 6-O-malonyltransferase, gene not recorded (protein anthocyanin 5-O-glucoside-6'''-O-malonyltransferase); activated by diethylpyrocarbonate (allosteric), N-ethylmaleimide (allosteric), acetyl-CoA (allosteric), Hg2+ (allosteric); inhibited by caffeate (competitive), 4-coumarate (competitive), Cu2+
   enzyme: malonyl-CoA:shisonin 6-O-malonyltransferase [Salvia splendens], encoded by Ss5MaT1; located in cytosol
   follows step 2

Genes (5): AT208, HGT8, PF3R4, 5GT, Ss5MaT1

Identifier: PWY-5284
Pathway class: Anthocyanin Biosynthesis
Expected taxonomic range: Magnoliopsida
Expected taxonomic range: Magnoliopsida
